LINC01255 (Homo sapiens): relations recorded in Comparative Toxicogenomics Database

LINC01255 is affected by malathion [PMID 37047231]; permethrin [PMID 37047231].